Teicoplanin Action Pathway (SMP0125872, PW127444)

Organism: Staphylococcus aureus
Category: Metabolite Pathway / Drug Action

Summary
Teicoplanin is a glycopeptide antibiotic with a similar mechanism of action and spectrum of activity to vancomycin used to treat various infections caused by gram-positive bacteria. It is used for the treatment of bacterial infections caused by susceptible microorganisms. It is a glycopeptide antiobiotic extracted from Actinoplanes teichomyceticus, with a similar spectrum of activity to vancomycin. Its mechanism of action is to inhibit bacterial cell wall synthesis. Teicoplanin inhibits peptidoglycan polymerization, resulting in inhibition of bacterial cell wall synthesis and cell death. Oral teicoplanin has been demonstrated to be effective in the treatment of pseudomembranous colitis and Clostridium difficile-associated diarrhoea, with comparable efficacy to vancomycin. Teicoplanin is poorly absorbed after oral administration but is 90% bioavailable when administered intramuscularly.

Genes in the diagram
pbp3

Compounds and other labels in the diagram
Peptide; Protein